Equation: an anthocyanidin + UDP-alpha-D-glucose + H(+) = an anthocyanidin 3-O-beta-D-glucoside + UDP
Participants:
- an anthocyanidin [anthocyanidin betaine]: CHEBI:143576; formula C15H7O5R2, charge -1; SMILES *c1cc(-c2[o+]c3cc(O)cc([O-])c3cc2[O-])cc(*)c1O
- UDP-alpha-D-glucose [UDP-α-D-glucose(2−)]: CHEBI:58885; formula C15H22N2O17P2, charge -2; SMILES O=c1ccn([C@@H]2O[C@H](COP(=O)([O-])OP(=O)([O-])O[C@H]3O[C@H](CO)[C@@H](O)[C@H](O)[C@H]3O)[C@@H](O)[C@H]2O)c(=O)[nH]1
- H(+) [hydron]: CHEBI:15378; formula H, charge 1; SMILES [H+]
- an anthocyanidin 3-O-beta-D-glucoside [anthocyanidin 3-O-β-D-glucoside]: CHEBI:16307; formula C21H19O10R2, charge 1; SMILES *c1cc(-c2[o+]c3cc(O)cc(O)c3cc2O[C@@H]2O[C@H](CO)[C@@H](O)[C@H](O)[C@H]2O)cc([1*])c1O
- UDP [UDP(3−)]: CHEBI:58223; formula C9H11N2O12P2, charge -3; SMILES O=c1ccn([C@@H]2O[C@H](COP(=O)([O-])OP(=O)([O-])[O-])[C@@H](O)[C@H]2O)c(=O)[nH]1
Reaction SMILES (left to right): *C1=CC(C2=[O+]/C3=CC(O)=CC([O-])=C3/C=C\2[O-])=CC(*)=C1O.O=C1C=CN([C@@H]2O[C@H](COP(=O)([O-])OP(=O)([O-])O[C@H]3O[C@H](CO)[C@@H](O)[C@H](O)[C@H]3O)[C@@H](O)[C@H]2O)C(=O)N1.[H+]>>*C1=C(O)C([1*])=CC(C2=[O+]/C3=CC(O)=CC(O)=C3/C=C\2O[C@@H]2O[C@H](CO)[C@@H](O)[C@H](O)[C@H]2O)=C1.O=C1C=CN([C@@H]2O[C@H](COP(=O)([O-])OP(=O)([O-])[O-])[C@@H](O)[C@H]2O)C(=O)N1
Status: approved, chemically balanced.
General form of 6 reaction(s):
- cyanidin + UDP-alpha-D-glucose = cyanidin 3-O-beta-D-glucoside + UDP + H(+) (RHEA:60100)
- delphinidin + UDP-alpha-D-glucose = delphinidin 3-O-beta-D-glucoside + UDP (RHEA:61500)
- pelargonidin + UDP-alpha-D-glucose = pelargonidin 3-O-beta-D-glucoside + UDP (RHEA:61504)
- peonidin + UDP-alpha-D-glucose = peonidin 3-O-beta-D-glucoside + UDP (RHEA:61508)
- malvidin + UDP-alpha-D-glucose = malvidin 3-O-beta-D-glucoside + UDP (RHEA:61512)
- petunidin + UDP-alpha-D-glucose = petunidin 3-O-beta-D-glucoside + UDP (RHEA:74139)

Enzymes curated in Swiss-Prot (17 proteins, 8 organisms):
- Fragaria ananassa (Strawberry) (Fragaria chiloensis x Fragaria virginiana): FGT (Q5UL10; experimental; PMID:17573033); GT1 (Q66PF5; physiological direction left-to-right; experimental; PMID:18258692)
- Gentiana triflora (Clustered gentian): (Q96493; physiological direction left-to-right; experimental; PMID:8819318)
- Rhododendron delavayi (Rhododendron) (Rhododendron arboreum subsp. delavayi): 3GT1 (P0DO58; physiological direction left-to-right; experimental; PMID:35651780); 3GT6 (P0DO59; physiological direction left-to-right; experimental; PMID:35651780)
- Vitis vinifera (Grape): UFGT (P51094; physiological direction left-to-right; experimental; PMID:16482224, PMID:9535914)
- Hordeum vulgare (Barley): BZ1 (P14726)
- Manihot esculenta (Cassava) (Jatropha manihot): GT1 (Q40284); GT2 (Q40285); GT4 (Q40286); GT5 (Q40287); GT6 (Q40288); GT7 (Q40289)
- Solanum melongena (Eggplant) (Aubergine): GT (Q43641)
- Zea mays (Maize): BZ1 (P16165); BZ1 (P16166); BZ1 (P16167)

Literature: PMID:751640, PMID:9535914, PMID:11316805, PMID:16482224

Enzyme classification: EC 2.4.1.115, anthocyanidin 3-O-glucosyltransferase
Gene Ontology function: GO:0047213 anthocyanidin 3-O-glucosyltransferase activity
Cross-references: MetaCyc 2.4.1.115-RXN; KEGG R03797
Rhea entry RHEA:20093.
